G protein-coupled receptor kinase 7 (gene GRK7, UniProt Q8WMV0, BMDBP00137)

Organism: Bos taurus
Type: enzyme
EC: 2.7.11.14
General function: Involved in ATP binding
Specific function: Retina-specific kinase involved in the shutoff of the photoresponse and adaptation to changing light conditions via cone opsin phosphorylation, including rhodopsin (RHO).

Associated metabolites
ADP; Phosphate